A KEGG ortholog group

## Reactions catalysed
6-Hydroxypseudooxynicotine + Acceptor + H2O <=> 2,6-Dihydroxypseudooxynicotine + Reduced acceptor (R07514)

## Pathways
Nicotinate and nicotinamide metabolism (map00760)
Metabolic pathways (map01100)
Microbial metabolism in diverse environments (map01120)

## Modules
Nicotine degradation, pyridine pathway, nicotine => 2,6-dihydroxypyridine/succinate semialdehyde (M00810)

## Functional classification
Enzymes > 1. Oxidoreductases > 1.5  Acting on the CH-NH group of donors > 1.5.99  With unknown physiological acceptors > 1.5.99.14  6-hydroxypseudooxynicotine dehydrogenase

Name of this ortholog: 6-hydroxypseudooxynicotine dehydrogenase subunit gamma
KEGG ortholog K19187
Symbol: kdhL
EC: 1.5.99.14

## Cross-references
GO: 0034909

## References
Schenk S et al. Gene structures and properties of enzymes of the plasmid-encoded nicotine catabolism of Arthrobacter nicotinovorans. J Mol Biol 284:1323-39 (1998) PMID:9878353
